Regulon: HutC regulon
Organism: Ralstonia eutropha H16
Source: RegPrecise 3
Regulator type: Transcription factor
Size: 12 genes in 3 operons
Method: comparative genomics reconstruction; positions are relative to the first gene's start codon
Biological process: Histidine utilization
Effector: cis-Urocanic acid
Regulator family: GntR/Others
Regulator locus tag: H16_A3019
Regulog: HutC - Ralstonia

Regulated operons:
- hutU-COG2814 (AraJ). Site: ATGCCTGTATATACAGGACT at -83 (score 5.4). Genes: hutU (H16_A0695): Urocanate hydratase (EC 4.2.1.49); COG2814 (AraJ) (H16_A0694): Putative histidine permease, major facilitator superfamily.
- hisX-hisY-hisZ-hutC. Sites: TGTCCTGTCTATACAGCAGC at -249 (score 5.2); TGACTTGTATATACAGGTAC at -93 (score 5.6). Genes: hisX (H16_A3022): Putative histidine ABC transporter, substrate binding protein; hisY (H16_A3021): Putative histidine ABC transporter, permease protein; hisZ (H16_A3020): Putative histidine ABC transporter, ATPase protein; hutC (H16_A3019): Histidine utilization repressor, GntR family.
- hutH-hutU-hutD-hutI-hutF-hutG. Site: TAAGCTGTATAGACAGGAAC at -26 (score 5.6). Genes: hutH (H16_A3018): Histidine ammonia-lyase (EC 4.3.1.3); hutU (H16_A3017): Urocanate hydratase (EC 4.2.1.49); hutD (H16_A3016): Conserved hypothetical protein related to histidine degradation; hutI (H16_A3015): Imidazolonepropionase (EC 3.5.2.7); hutF (H16_A3014): Formiminoglutamic iminohydrolase (EC 3.5.3.13); hutG (H16_A3013): N-formylglutamate deformylase (EC 3.5.1.68).
